Pathway figure: Polyphenols Targeting MAPK Mediated Oxidative Stress and Inflammation in Rheumatoid Arthritis
Paper: Polyphenols Targeting MAPK Mediated Oxidative Stress and Inflammation in Rheumatoid Arthritis. Tapan Behl, et al. Molecules. 2021 Nov;26(21):6570. PMC8588006, F4
Possible Homo sapiens genes, matched automatically to the figure's text: TLR1, TLR2, MYD88

Caption: The involvement of numerous bioactive substances in the TLR-dependent MAPK signaling cascade in RA. The TLR receptor attracts (MyD) 88 and other related adaptor proteins are activated (ERK1/2, JNK, P38). The MyD88-dependent system controls the expression of pro-inflammatory cytokines and other immune-related genes, signaling through the MAPK pathway, which in turn leads to the activation of the transcription factor AP-1 in RA. ERK: extracellular regulated kinase; IRF: interferon regulatory transcription factor; My D88: myeloid differentiation primary response 88; TLRs: Toll-like receptors; LPSs: lipopolysaccharide receptor; MAPK: mitogen-activated protein kinase; JNK: Jun N-terminal kinases; NF-κB: nuclear factor kappa-light-chain-enhancer of activated B cells; miR: microRNA; AP1: activator protein 1; p38: a MAPK.
